2,4-diacetamido-2,4,6-trideoxy-beta-L-gulopyranose (cpd31561) in ModelSEED biochemistry

formula C10H18N2O5, charge 0, mass 246.263; SMILES CC(=O)N[C@H]1[C@H](O)[C@H](NC(C)=O)[C@@H](O)O[C@H]1C; InChIKey NRXWTRNYICXMBF-GWNKYQEYSA-N

MetaCyc CPD-18456

Formed in:
- H2O + UDP-2,4-diacetamido-2,4,6-trideoxy-beta-L-gulopyranose => UDP + H+ + 2,4-diacetamido-2,4,6-trideoxy-beta-L-gulopyranose (rxn48562)
Consumed in:
- H2O + Phosphoenolpyruvate + 2,4-diacetamido-2,4,6-trideoxy-beta-L-gulopyranose => Phosphate + 5,7-diacetamido-3,5,7,9-tetradeoxy-L-glycero-D-galacto-non-2-ulosonate (rxn45833)